Organism: Homo sapiens

Ligands in cell-cell communication lists:
SPINK1 (Serine protease inhibitor Kazal-type 1): listed by Baccin 2019 (via LIANA), CellTalkDB, Cellinker (via LIANA), EMBRACE (via LIANA), LIANA consensus, LRdb, NicheNet v2, OmniPath ligrecextra, Ramilowski 2015, iTALK; literature supported; PMID 1870127

Receptor: NRSN1
Protein name: Neurensin-1